Pathway figure: Nucleolar response to nuclear or nucleolar DNA damage
Paper: Nucleolus as an emerging hub in maintenance of genome stability and cancer pathogenesis. Mikael S. Lindström, et al. Oncogene. 2018;37(18):2351-2366. PMC5931986, F3
Candidate Homo sapiens genes, from OCR of the figure and alias matching: ATM, MDC1, POLL, POLI, CDC14B, NPM1, NUCLEOLIN, APC, CDH1, PLK1, ATR

Caption: Nucleolar response to nuclear or nucleolar DNA damage. DSBs in the nuclear chromatin cause Pol I inhibition in the nucleolus through an ATM-dependent signaling pathway, which includes NBS1, PARP, and Treacle. Pol I is also inhibited upon direct rDNA damage in an ATM-NBS1-MDC1-dependent manner. Inhibition of Pol I transcription is most likely responsible for the formation of nucleolar caps and relocalization of damaged rDNA to this structures, which are enriched in HR and NHEJ factors, thus providing an optimal environment for proper rDNA repair. Notably, cap formation was not observed upon nuclear DNA damage is several studies, in spite of Pol I inhibition. DDR and associated Pol I inhibition activate p53 through the impaired ribosome biogenesis checkpoint (IRBC), NMP1, NCL, ARF, ATM, and ATR. Upon genotoxic stress, Cdc14B is released from the nucleolus to the nucleoplasm where it promotes APC/CCdh1-dependent Plk1 degradation, triggering a G2-phase cell-cycle checkpoint. Asterisks indicate DSBs
